Organism: Pseudomonas aeruginosa PAO1
Location: Periplasmic
General function: transport
Specific function: transporter activity

Protein: probable binding protein component of ABC transporter (PA4195)